Automatic matches of the figure's words to Homo sapiens gene names (unchecked): IL1B, TLR4, TLR5, CGAS, MAL, MYD88, NLRC4, NLRP3, NAIP, IRAK4, IRAK2, IRAK1, MAVS, TLR8, AIM2, IRF3, TLR3

Caption: Overview of TLR/IL-1R, RLR, cGAS, and inflammasome signaling pathways. The TLR/IL-1R signaling pathway ➊. TLRs are responsible for recognition of various pathogen-associated molecular patterns. IL-1R binds to IL-1β and associates with IL-1RAcP to form a ternary active complex. Both TLRs and IL-1Rs contain intracellular Toll-IL-1R domains, responsible for recruitment of downstream signaling molecules. Upon activation, IL-1Rs and all TLRs except TLR3 recruit MyD88 for signal transduction. In the case of TLR4, Mal is required for the recruitment of MyD88. Upon recruitment by TLRs/IL-1Rs, MyD88 further recruits IRAK4 and IRAK1/2 to form the Myddosome, through death domain interaction. IRAKs phosphorylate and activate downstream substrates, leading to the activation of NF-κB and IRF3. TLR3 recruits TRIF and activates TRIF-dependent signaling pathways. Endosomal TLR4 also activates TRIF-dependent signaling pathways through recruitment of TRAM and TRIF. The RLR signaling pathway ➋. RIG-I and MDA5 are responsible for detection of different types of viral RNAs. RIG-I recognizes viral RNA containing 5′-ppp, whereas MDA5 detects long viral dsRNA. Upon RNA stimulation, RIG-I forms a tetramer and nucleates MAVS filament formation in the presence of K63 polyubiquitin chains. MDA5 and RIG-I assemble into filamentous structures along long dsRNA and nucleate the filament assembly of downstream MAVS. MAVS filaments further activate downstream proteins, leading to the activation of IRF3 and induction of type I interferons. The cGAS/STING signaling pathway ➌. cGAS is a major cytosolic DNA sensor that synthesizes cGAMP upon activation by dsDNA. cGAMP acts as a second messenger to activate downstream STING. STING can also be directly activated by the bacterial second messenger c-di-GMP. Upon binding to stimulators, STING undergoes a conformational change and activates downstream signaling molecules. The inflammasome signaling pathways ➍➎. NLRP3 is activated by diverse stimuli, including pathogens, extracellular ATP, ROS, and phagocytosed particulates such as uric acid crystals. NAIPs recognize bacterial proteins and activate NLRC4. The AIM2 inflammasome is activated by cytosolic dsDNA released by viruses or bacteria. Upon activation, both NLRP3 and AIM2 nucleate filament formation of pro-caspase-1 through the adaptor protein ASC, whereas NLRC4 may directly nucleate pro-caspase-1 filament formation. The caspase domains of pro-caspase-1 are brought into proximity, leading to dimerization and activation of caspase-1. Active caspase-1 processes pro-IL-1β to generate mature IL-1β. Abbreviations: AIM2, absent in melanoma 2; ASC, apoptosis-associated speck-like protein containing a CARD; c-di-GMP, cyclic di-GMP; cGAMP, cyclic-GMP-AMP; cGAS, cGAMP synthase; IL-1RAcP, IL-1R accessory protein; IRAK, IL-1R-associated kinase; IRF, interferon regulatory factor; LPS, lipopolysaccharide; Mal, MyD88-adaptor-like; MAVS, mitochondrial antiviral-signaling protein; MDA5, melanoma differentiation-associated protein 5; NLR, NOD-like receptor; NLRC, NLR with N-terminal CARD; NLRP, NLR with N-terminal PYD; RLR, RIG-I-like receptor; ROS, reactive oxygen species; STING, stimulator of interferon genes; TLR, Toll-like receptor; TRAM, TRIF-related adaptor molecule; TRIF, TIR-domain-containing, adaptor-inducing interferon-β; Ub, ubiquitin.
Paper: Structural Biology of Innate Immunity. Qian Yin, et al. Annu Rev Immunol. ;33:393-416. PMC4394028, F1
Pathway figure: TLR/IL-1R, RLR, cGAS, and inflammasome signaling pathways
